L19_leader regulon
Clostridium sp. SS2/1, RegPrecise 3

Biological process: Ribosome biogenesis
Regulator family: RF00556
Regulog: L19_leader - Clostridiaceae
Regulator type: RNA regulatory element
Size: 1 genes in 1 operons
Method: comparative genomics reconstruction; positions are relative to the first gene's start codon

Regulated operons:
- rplS. Element: GGATGGTCCTCTGTT... at 2 (score 28.5). Genes: rplS (CLOSS21_02544): LSU ribosomal protein L19p.
